Organism: Homo sapiens
Source: PhosphoSitePlus regulatory sites

Modified sites with a known effect (2):
- S225 phosphorylation: KSSERPLsPKAVKGF | function: activity, induced | process: cell motility, induced; cell growth, induced | note: GEF | PMID 25694429
- S488 phosphorylation: LSASPRMsGFIYQGK | domain PH | function: activity, induced | process: cell motility, induced; cell growth, induced | note: GEF | PMID 25694429

Protein: ARHGEF6 (Rac/Cdc42 guanine nucleotide exchange factor 6)
Protein type: GEF; GEF, Rac/Rho; Motility/polarity/chemotaxis
UniProt: Q15052
